talipexole
organism not stated, Comparative Toxicogenomics Database, MeSH C024763

Interactions in context:
- talipexole binds to and results in increased activity of DRD2 protein (PMID 1365866)
